Cytochrome c oxidase subunit 7 (COX7, YMR256C, UniProt P10174); also called Cytochrome c oxidase polypeptide VII

Organism: Saccharomyces cerevisiae S288C
Location: Mitochondrion inner membrane
General function: Involved in cytochrome-c oxidase activity
Specific function: 4 ferrocytochrome c + O(2) + 4 H(+) = 4 ferricytochrome c + 2 H(2)O

Pathways
Oxidative phosphorylation (PW002461); Oxidative phosphorylation (ec00190)

Metabolites
hydron

References
PMID 2168889, PMID 2158084, PMID 9169872, PMID 17322287, PMID 3013877, PMID 7851399, PMID 14562106